Phylloquinone biosynthesis in Prochlorococcus marinus (strain AS9601)

Class: Cofactor biosynthesis

Member: 1,4-dihydroxy-2-naphthoyl-CoA hydrolase, gene A9601_01911, UniProt A2BNW8, EC 3.1.2.28
  1,4-dihydroxy-2-naphthoyl-CoA + H2O = 1,4-dihydroxy-2-naphthoate + CoA + H(+) [RHEA:26309]
  Function: Catalyzes the hydrolysis of 1,4-dihydroxy-2-naphthoyl-CoA (DHNA-CoA) to 1,4-dihydroxy-2-naphthoate (DHNA), a reaction involved in phylloquinone (vitamin K1) biosynthesis.
  Evidence for the pathway: by sequence model
Member: 2-succinyl-5-enolpyruvyl-6-hydroxy-3-cyclohexene-1-carboxylate synthase, gene menD (A9601_06631), UniProt A2BQ88, EC 2.2.1.9
  isochorismate + 2-oxoglutarate + H(+) = 5-enolpyruvoyl-6-hydroxy-2-succinyl-cyclohex-3-ene-1-carboxylate + CO2 [RHEA:25593]
  Cofactors: Mg(2+), Mn(2+), thiamine diphosphate
  Evidence for the pathway: by sequence model
